MNXR118121: reaction in the MetaNetX namespace

Reaction: 11alpha,30-dihydroxy-beta-amyrin + a reduced flavin + O2 = an oxidized flavin + 30-hydroxy-11-oxo-beta-amyrin + 2 H2O
Not balanced or not checked.
Compounds:
- 11alpha,30-dihydroxy-beta-amyrin (MNXM13976; metacycM:CPD-13669), C30H50O3, charge 0, SMILES CC1(C)C2CC[C@]3(C)C([C@H](O)C=C4C5C[C@@](C)(CO)CC[C@]5(C)CC[C@]43C)[C@@]2(C)CC[C@@H]1O
- a reduced flavin (MNXM728238; chebi:62787), C12H11N4O2*, charge 0, SMILES [*]N1C2=CC(C)=C(C)C=C2NC2=C1NC(=O)NC2=O
- O2 (MNXM735438; chebi:15379), O2, charge 0, SMILES O=O
- an oxidized flavin (MNXM729100; chebi:60531), C12H8N4O2*, charge -1, SMILES [*]N1C2=CC(C)=C(C)C=C2N=C2C(=O)[N-]C(=O)N=C21
- 30-hydroxy-11-oxo-beta-amyrin (MNXM734949; metacycM:CPD-13670), C30H48O3, charge 0, SMILES CC1(C)C2CC[C@]3(C)C(C(=O)C=C4C5C[C@@](C)(CO)CC[C@]5(C)CC[C@]43C)[C@@]2(C)CC[C@@H]1O
- H2O (WATER; mnx:WATER), H2O, charge 0, SMILES [H]O[H]
EC numbers: 1.14.19

The same reaction in each source database:
- MetaCyc RXN-13491: 11alpha,30-dihydroxy-beta-amyrin + a reduced [NADPH-hemoprotein reductase] + dioxygen => 30-hydroxy-11-oxo-beta-amyrin + an oxidized [NADPH-hemoprotein reductase] + 2 H2O
